The FA pathways involved in ABeta-induced neuronal dystrophy
Aberrant Activation of Focal Adhesion Proteins Mediates Fibrillar Amyloid β-Induced Neuronal Dystrophy. Elizabeth A. Grace, et al. J Neurosci. 2003 Jan 15;23(2):493-502. PMC6741895, F7

Model of the FA pathways involved in Aβ-induced neuronal dystrophy. Fibrillar Aβ binds to and induces the clustering of the integrin receptors, leading to the activation of paxillin and FAK and their translocation to the nascent FA complex. Paxillin binds to vinculin, which promotes microfilament stabilization at the FA site. PTP-PEST binds to paxillin, leading to dephosphorylation of several FA proteins, which prevents the stabilization of the FA contact, allowing the neuron to continuously respond to fibrillar Aβ stimuli. Alternatively, APP binds to Aβ fibrils, bringing them in contact with integrins, activating FA signaling through FE65, which binds to the C terminus of APP and associates with c-abl, which in turn binds and phosphorylates paxillin, or both. A pathway involving fyn, which is downstream of PTP-PEST, promotes GSK3β activity, whereas the interaction of cbl with c-abl increases CDK5 activity (). Both CDK5 and GSK3β hyperphosphorylate tau, leading to microtubular destabilization and neuronal dystrophy. An alternative pathway involving FAK activity leads to neuronal cell death but not neuronal dystrophy. Paxillin contains four SH2-binding domains (red), five Leu-rich LD domains (light blue), one Pro-rich SH3-binding domain (green) and four LIM domains (purple). MF, microfilaments;hyperphosp., hyperphosphorylated; P, phosphate groups.

Automatic matches of the figure's words to Homo sapiens gene names (unchecked): CBL, FYN, CDK5, GSK3B, APP
